PRMT1: pathway-derived functional interactions
Reactome functional interaction network. Organism: Homo sapiens.

- PRMT1 acts on [catalysis, same complex, shared input] ESR1.
- PRMT1 acts on and is inhibited (-) by [catalysis, inhibition, same complex, shared input] H4C1.
- PRMT1 inhibits and is inhibited by (-) [inhibition, same complex, shared input] CBFB, RUNX1.
- PRMT1 is acted on by [activation] BTG2.
- PRMT1 is acted on by [expression control, same complex, shared input] EP300.
- PRMT1 is acted on by [expression control] CEBPB, CTCF, E2F6, EBF1, FOS, FOSL1, FOSL2, GATA2, HDAC2, HEY1, IRF1, JUN, JUNB, JUND, MAFF, MAFK, MAX, MEF2A, MEF2C, MYC, NFKB1, NFYA, NFYB, PAX5, PBX3, REST, SMARCC1, SP1, SPI1, STAT1, STAT2, STAT3, TAL1, TFAP2C, USF1, YY1, ZBTB7A.
- PRMT1 is functionally linked, without direction, to [activation, expression control, inhibition] SIN3A.
- PRMT1 is functionally linked, without direction, to [same complex, shared input] ASH2L, CARM1, CITED1, CREBBP, DDX5, DPY30, FOXA1, GATA1, GATA3, GTF2A1, GTF2A2, KAT2B, KAT5, KMT2A, KMT2B, KMT2C, KMT2D, NCOA1, NCOA3, RBBP5, SETD1A, TBP, TP53, WDR5, ZFPM1.
- PRMT1 is functionally linked, without direction, to [same reaction] BTG1, KAT2A, TADA2B, TAF9.
- PRMT1 is inhibited by (-) [activation, inhibition] HDAC1, PRMT6.
- PRMT1 is inhibited by (-) [inhibition, same complex, shared input] H3-3A, H3C1, H3C15.